Lipoate Biosynthesis (MetaCyc pathway class)

ModelSEED biochemistry holds 25 reactions in this class.

Broader classes: Cofactor, Prosthetic Group, Electron Carrier, and Vitamin Biosynthesis

Pathways whose reactions all fall in this class (6):
- lipoate biosynthesis and incorporation (yeast) (8 reactions)
- lipoate biosynthesis and incorporation I (4 reactions)
- lipoate biosynthesis and incorporation II (4 reactions)
- lipoate biosynthesis and incorporation III (Bacillus) (6 reactions)
- lipoate salvage I (3 reactions)
- lipoate salvage II (7 reactions)